MNXR146833: chloride:hydrogen-peroxide oxidoreductase

Reaction: an organochlorine compound + 2 H2O (WATER) = Alkane (MNXM730254) + H2O2 (MNXM732620) + chloride (MNXM735978)
Not balanced or not checked.
Compounds:
- an organochlorine compound (named as in the source reaction)
- H2O (WATER; mnx:WATER), H2O, charge 0, SMILES [H]O[H]
- Alkane (MNXM730254; keggC:C01371), H4*, charge 0, SMILES [H][*]([H])([H])[H]
- H2O2 (MNXM732620; chebi:16240), H2O2, charge 0, SMILES [H]OO[H]
- chloride (MNXM735978; chebi:17996), Cl, charge -1, SMILES [Cl-]
EC numbers: 1.11.1.10 (chloride peroxidase)

The same reaction in each source database:
- KEGG R00052 (chloride:hydrogen-peroxide oxidoreductase): Hydrogen peroxide + Alkane + Hydrochloric acid <=> RCl + 2 H2O
